MNXR172276: reaction in the MetaNetX namespace

Reaction: 6-O-sulfated Heparin (MNXM1099731) + adenosine 3',5'-bisphosphate (MNXM1103458) = 3'-phosphoadenylyl sulfate (MNXM1104555) + O-Desulfated heparin (MNXM168722)
Not balanced or not checked.
EC numbers: 2.8.2

The same reaction in each source database:
- SABIO-RK 14404: 3'-Phosphoadenylyl sulfate + O-Desulfated heparin = Adenosine 3',5'-bisphosphate + 6-O-sulfated Heparin
